Reaction: H(+) [side 1] + 1-(9Z,12Z,15Z-octadecatrienoyl)-2-hexadecanoyl-sn-glycero-3-phosphate [side 2] + ADP [side 1] + phosphate [side 1] = 1-(9Z,12Z,15Z-octadecatrienoyl)-2-hexadecanoyl-sn-glycero-3-phosphate [side 1] + ATP [side 1] + H2O [side 1]
Mass and charge balanced. Transport between compartments.

The same reaction in each source database:
- ModelSEED: H2O [inside] + ATP [inside] + 1-(9Z,12Z,15Z-octadecatrienoyl)-2-hexadecanoyl-sn-glycero-3-phosphate [inside] = ADP [inside] + Phosphate [inside] + H+ [inside] + 1-(9Z,12Z,15Z-octadecatrienoyl)-2-hexadecanoyl-sn-glycero-3-phosphate [outside]

Names: Mg2+-ATPase; 3.6.3.1-RXN.ce.metaexp.CPD-8368_CPD-8368; ATP phosphohydrolase (phospholipid-flipping); aminophospholipid-transporting ATPase; flippase; phospholipid-translocating ATPase
EC numbers: 3.6.3.1 (Transferred entry: 7.6.2.1)
Source identifiers: ModelSEED rxn18296
MetaNetX MNXR174623
